Operon: ywbH to ywbG operon
Species: Bacillus subtilis 168
Database: SubtiWiki

Genes in order:
1. ywbH (BSU_38320): holin-like protein
2. ywbG (BSU_38330): holin-like auxilary protein

Activated by: ywbI
